DUMP biosynthesis in Burkholderia pseudomallei (strain 668)

Class: Pyrimidine metabolism

Sub-pathway: dUMP from dCTP (dUTP route)
Step 1 of 2: dCTP deaminase, gene dcd (BURPS668_1057), UniProt A3N6Y6, EC 3.5.4.13
  dCTP + H2O + H(+) = dUTP + NH4(+) [RHEA:22680]
  Function: Catalyzes the deamination of dCTP to dUTP.
  Evidence for the pathway: by sequence model
Step 2 of 2: Deoxyuridine 5'-triphosphate nucleotidohydrolase, gene dut (BURPS668_0964), UniProt A3N6P4, EC 3.6.1.23
  dUTP + H2O = dUMP + diphosphate + H(+) [RHEA:10248]
  Cofactors: Mg(2+)
  Function: This enzyme is involved in nucleotide metabolism: it produces dUMP, the immediate precursor of thymidine nucleotides and it decreases the intracellular concentration of dUTP so that uracil cannot be incorporated into DNA.
  Evidence for the pathway: by sequence model
